Pathway figure: Network of HMGA regulatory mechanisms in human carcinomas
Paper: High Mobility Group A Proteins as Tumor Markers. Pierlorenzo Pallante, et al. Front Med (Lausanne). 2015;2:15. PMC4373383, F1
Possible Homo sapiens genes, matched automatically to the figure's text: HMGA2, HMGA1, PPP2R2A, CBX7, TGFBR3

Caption: The network of HMGA regulatory mechanisms in human carcinomas. (A) In breast carcinoma, HMGA1 is able to simultaneously repress the expression of CBX7 and induce the expression of miR-181b. This latter, together with CBX7, takes part to a reciprocal regulation. (B) HMGA2, overexpressed in lung carcinomas, acts as competing endogenous RNA for let-7, allowing the activation of the TGF-beta signaling through the upregulation of TGFBR3. Decreased expression of TTF-1 in lung carcinomas allows the overexpression of HMGA2 protein directly, by releasing the transcriptional block on its promoter, and indirectly, by removing the translational block due to miR-33b. HMGA1 is able to induce the expression of miR-222, which in turn can target p27kip1 and PPP2R2A, then activating the AKT signaling. (C) The loss of miR-34b expression in cancer cells allows the overexpression of HMGA1, which in turn alters the miR-34b pathway by repressing it and its inducer p53. (D) The presence of several let-7 binding sites in the 3′ untranslated regions of HMGA1, HMGA2, and relative pseudogenes (HMGA1P, HMGA2P) alters the epigenetic modulation of HMGA2 and HMGA1 themselves (respectively), allowing their overexpression after decoy of let-7 microRNA. Dashed rectangles/ovals and lines represent decreased expression or loss of regulatory action, respectively.
